# The Kaempferol Derivative Pore-forming (KDP) Family (TC 1.D.170)

Transporter Classification Database family. Class 1: Channels/Pores; subclass 1.D: Non-Ribosomally Synthesized Channels.

The Kaempferol Derivative Pore-forming (KDP) Family Antimicrobial peptides (AMPs) act on the membrane bilayer of pathogens, causing leakage of the membrane and cell death. Amphiphilic kaempferol derivatives possessing basic functional groups show excellent antibacterial activities. Free energy changes for permeation into the bilayer for kaempferol (1), a tertiary amine derivative (2), and an arginine derivative (3) were calculated to be -1.5, -48.2, and -100.3 kJ/mol, respectively, which correlate with their antibacterial activity. Furthermore, compound 3 forms a stable toroidal pore in the membrane when multiple molecules are oriented in a transmembrane configuration (Daison et al. 2021).